GNAZ: pathway-derived functional interactions
Reactome functional interaction network. Organism: Homo sapiens.

- GNAZ acts on [activation, same complex, same reaction, shared input] ADCY1, ADCY2, ADCY3, ADCY4, ADCY5, ADCY6, ADCY7, ADCY8, ADCY9.
- GNAZ acts on [activation, same reaction] RHOA.
- GNAZ acts on [activation] AKT1, CDC42, GLI1, HRAS, MAPK1, MAPK14, MAPK3, MAPK8, NOS3, PLCG1, RAC1.
- GNAZ inhibits (-) [inhibition] BCAR1, CD247, CD3D, CD3E, CD3G, CD4, GNAS, HLA-DRA, HLA-DRB1, PTK2, PXN, TRAV3, TRB.
- GNAZ inhibits (-) and is acted on by [activation, inhibition, same complex, same reaction, shared input] GNB1, GNG2.
- GNAZ inhibits (-) and is acted on by [activation, inhibition] BLK, CXCL12, FGR, FYN, HCK, JAK2, LCK, LYN, YES1.
- GNAZ is acted on by [activation, inhibition] CXCR4, SRC.
- GNAZ is acted on by [activation, same complex, shared input] RGS17, RGS20.
- GNAZ is acted on by [activation] AR, CXCR3, F2R, LPAR1, PF4, RGS4, SMO.
- GNAZ is functionally linked, without direction, to [same complex, shared input] ADRA2A, ADRA2B, ADRA2C, EDN1, EDNRB, RGS16, S1PR1, S1PR2, S1PR3, S1PR4, S1PR5.
- GNAZ is functionally linked, without direction, to [same complex] ESR1, RGS1.
- GNAZ is functionally linked, without direction, to [same reaction] FLT1, GNAI1, GNAI2, GNAI3, GNAT3, PDGFB, PDGFRB, VEGFA.